DTTP biosynthesis in Brucella canis (strain ATCC 23365 / NCTC 10854 / RM-666)

Class: Pyrimidine metabolism

Member: Thymidylate synthase, gene thyA (BCAN_A1431), UniProt A9M657, EC 2.1.1.45
  dUMP + (6R)-5,10-methylene-5,6,7,8-tetrahydrofolate = 7,8-dihydrofolate + dTMP [RHEA:12104]
  Location: Cytoplasm
  Evidence for the pathway: by sequence model
